Type: protein
Organism: Homo sapiens

Targets:
[this protein] up-regulates MEF2C (indirect). PMID 11062529
[this protein] up-regulates the activity of BAD by dephosphorylation at Ser99, Ser75. PMID 10195903
[this protein] up-regulates the activity of DNM1L by dephosphorylation at Ser637. PMID 18838687
[this protein] up-regulates the activity of KSR2 by dephosphorylation at Ser313, Ser198, Thr290. PMID 19560418
[this protein] up-regulates the activity of NFATC2 by dephosphorylation at Ser180, Ser221, Ser280, Ser326, Ser171, Ser168, Ser177, Ser213, Ser175, Ser172, Ser276, Ser274, Ser268, Ser174, Ser217. PMID 11030334
[this protein] up-regulates NFATC2 by dephosphorylation. PMID 18676376
[this protein] up-regulates the activity of TFEB by dephosphorylation at Ser211, Ser142. PMID 26000950
[this protein] destabilizes FLNA by dephosphorylation at Ser2152. PMID 16442073
[this protein] acts, with unknown effect, on DNM2 by dephosphorylation at Ser764. PMID 20496096
[this protein] acts, with unknown effect, on PPP1R1A by dephosphorylation at Ser67. PMID 11278334
[this protein] up-regulates NFATC1 by relocalization. PMID 11062529
[this protein] up-regulates NFATC2 by relocalization. PMID 11062529
[this protein] increases the expression of IL6 by transcriptional regulation (indirect). PMID 18177723

Regulator: PPP3CB
Identifier: P16298
Protein name: Serine/threonine-protein phosphatase 2B catalytic subunit beta isoform